Allura Red AC Dye
Rattus norvegicus, Comparative Toxicogenomics Database, MeSH C005915

Allura Red AC Dye results in increased expression of protein:
- Gpt, Ptgs2 (PMID 30280050)

Allura Red AC Dye results in decreased expression of protein:
- Bcl2 (PMID 30280050)

Allura Red AC Dye results in decreased activity of protein:
- Cyp19a1 (PMID 18310892)

Interactions in context:
- [ponceau 4R co-treated with Allura Red AC Dye co-treated with 6-hydroxy-5-((p- sulfophenyl)azo)-2-naphthalenesulfonic acid disodium salt co-treated with Tartrazine co-treated with Amaranth Dye co-treated with brilliant blue co-treated with Indigo Carmine co-treated with Erythrosine co-treated with azo rubin S] results in decreased expression of CHRNA4 protein (PMID 23429044)
- [ponceau 4R co-treated with Allura Red AC Dye co-treated with 6-hydroxy-5-((p- sulfophenyl)azo)-2-naphthalenesulfonic acid disodium salt co-treated with Tartrazine co-treated with Amaranth Dye co-treated with brilliant blue co-treated with Indigo Carmine co-treated with Erythrosine co-treated with azo rubin S] results in increased expression of CHRNB2 protein (PMID 23429044)
- [Erythrosine co-treated with ponceau 4R co-treated with Allura Red AC Dye co-treated with 6-hydroxy-5-((p- sulfophenyl)azo)-2-naphthalenesulfonic acid disodium salt co-treated with Tartrazine co-treated with Amaranth Dye co-treated with brilliant blue co-treated with azo rubin S co-treated with Indigo Carmine] affects the expression of CYP1A1 protein (PMID 27852938)
- [Erythrosine co-treated with ponceau 4R co-treated with Allura Red AC Dye co-treated with 6-hydroxy-5-((p- sulfophenyl)azo)-2-naphthalenesulfonic acid disodium salt co-treated with Tartrazine co-treated with Amaranth Dye co-treated with brilliant blue co-treated with azo rubin S co-treated with Indigo Carmine] results in decreased expression of GRIN2A protein (PMID 31679476)
- [ponceau 4R co-treated with Allura Red AC Dye co-treated with 6-hydroxy-5-((p- sulfophenyl)azo)-2-naphthalenesulfonic acid disodium salt co-treated with Tartrazine co-treated with Amaranth Dye co-treated with brilliant blue co-treated with Indigo Carmine co-treated with Erythrosine co-treated with azo rubin S] results in decreased expression of GRIN2A protein (PMID 23429044)
- [ponceau 4R co-treated with Allura Red AC Dye co-treated with 6-hydroxy-5-((p- sulfophenyl)azo)-2-naphthalenesulfonic acid disodium salt co-treated with Tartrazine co-treated with Amaranth Dye co-treated with brilliant blue co-treated with Indigo Carmine co-treated with Erythrosine co-treated with azo rubin S] results in increased expression of GRIN2A protein (PMID 23429044)
- [Erythrosine co-treated with ponceau 4R co-treated with Allura Red AC Dye co-treated with 6-hydroxy-5-((p- sulfophenyl)azo)-2-naphthalenesulfonic acid disodium salt co-treated with Tartrazine co-treated with Amaranth Dye co-treated with brilliant blue co-treated with azo rubin S co-treated with Indigo Carmine] results in decreased expression of GRIN2B protein (PMID 31679476)
- [Erythrosine co-treated with ponceau 4R co-treated with Allura Red AC Dye co-treated with 6-hydroxy-5-((p- sulfophenyl)azo)-2-naphthalenesulfonic acid disodium salt co-treated with Tartrazine co-treated with Amaranth Dye co-treated with brilliant blue co-treated with azo rubin S co-treated with Indigo Carmine] results in decreased expression of GSTA1 protein (PMID 27852938)
- [Erythrosine co-treated with ponceau 4R co-treated with Allura Red AC Dye co-treated with 6-hydroxy-5-((p- sulfophenyl)azo)-2-naphthalenesulfonic acid disodium salt co-treated with Tartrazine co-treated with Amaranth Dye co-treated with brilliant blue co-treated with azo rubin S co-treated with Indigo Carmine] results in increased expression of GSTM1 protein (PMID 27852938)
- [Erythrosine co-treated with ponceau 4R co-treated with Allura Red AC Dye co-treated with 6-hydroxy-5-((p- sulfophenyl)azo)-2-naphthalenesulfonic acid disodium salt co-treated with Tartrazine co-treated with Amaranth Dye co-treated with brilliant blue co-treated with azo rubin S co-treated with Indigo Carmine] results in decreased expression of GSTT1 protein (PMID 27852938)
- [Erythrosine co-treated with ponceau 4R co-treated with Allura Red AC Dye co-treated with 6-hydroxy-5-((p- sulfophenyl)azo)-2-naphthalenesulfonic acid disodium salt co-treated with Tartrazine co-treated with Amaranth Dye co-treated with brilliant blue co-treated with azo rubin S co-treated with Indigo Carmine] results in increased expression of MKI67 protein (PMID 24941295)
- [Erythrosine co-treated with ponceau 4R co-treated with Allura Red AC Dye co-treated with 6-hydroxy-5-((p- sulfophenyl)azo)-2-naphthalenesulfonic acid disodium salt co-treated with Tartrazine co-treated with Amaranth Dye co-treated with brilliant blue co-treated with azo rubin S co-treated with Indigo Carmine] results in decreased expression of VIL1 protein (PMID 24941295)

Effects on cell and tissue processes:
- Allura Red AC Dye results in increased apoptotic chromosome condensation, in Liver (PMID 30280050)
- Allura Red AC Dye results in decreased central nervous system neuron development, in Prefrontal Cortex, Neurons (PMID 30031538)
- Taurine inhibits the reaction [Allura Red AC Dye results in decreased central nervous system neuron development], in Prefrontal Cortex, Neurons (PMID 30031538)
- [Erythrosine co-treated with ponceau 4R co-treated with Allura Red AC Dye co-treated with 6-hydroxy-5-((p- sulfophenyl)azo)-2-naphthalenesulfonic acid disodium salt co-treated with Tartrazine co-treated with Amaranth Dye co-treated with brilliant blue co-treated with azo rubin S co-treated with Indigo Carmine] affects cilium organization, in Larynx, Trachea (PMID 24941295)
- Allura Red AC Dye affects creatinine metabolic process, in Serum (PMID 30280050)
- [Allura Red AC Dye affects creatinine metabolic process] which results in increased abundance of Creatinine, in Serum (PMID 30280050)
- Allura Red AC Dye results in decreased dendrite extension, in Prefrontal Cortex, Neurons, Dendrites (PMID 30031538)
- Taurine inhibits the reaction [Allura Red AC Dye results in decreased dendrite extension], in Prefrontal Cortex, Neurons, Dendrites (PMID 30031538)
- Allura Red AC Dye results in decreased dendritic spine development, in Prefrontal Cortex, Neurons, Dendritic Spines (PMID 30031538)
- Taurine inhibits the reaction [Allura Red AC Dye results in decreased dendritic spine development], in Prefrontal Cortex, Neurons, Dendritic Spines (PMID 30031538)
- Allura Red AC Dye results in decreased glial cell development, in Prefrontal Cortex, Neuroglia (PMID 30031538)
- Taurine inhibits the reaction [Allura Red AC Dye results in decreased glial cell development], in Prefrontal Cortex, Neuroglia (PMID 30031538)
- [Food Coloring Agents results in increased abundance of [brilliant blue co-treated with Indigo Carmine co-treated with Fast Green FCF co-treated with Erythrosine co-treated with Allura Red AC Dye co-treated with Tartrazine co-treated with 6-hydroxy-5-((p- sulfophenyl)azo)-2-naphthalenesulfonic acid disodium salt co-treated with orange B]] which results in decreased learning (PMID 7464455)
- Allura Red AC Dye results in increased leukocyte migration involved in inflammatory response, in Liver (PMID 30280050)
- Allura Red AC Dye results in increased leukocyte migration involved in inflammatory response, in Kidney (PMID 30280050)
- Allura Red AC Dye results in increased lipid droplet formation, in Hepatocytes (PMID 30280050)
- Allura Red AC Dye results in increased lipid oxidation, in Serum (PMID 30280050)
- [Allura Red AC Dye results in increased lipid oxidation] which results in increased abundance of Malondialdehyde, in Serum (PMID 30280050)
- [Erythrosine co-treated with ponceau 4R co-treated with Allura Red AC Dye co-treated with 6-hydroxy-5-((p- sulfophenyl)azo)-2-naphthalenesulfonic acid disodium salt co-treated with Tartrazine co-treated with Amaranth Dye co-treated with brilliant blue co-treated with azo rubin S co-treated with Indigo Carmine] affects locomotion involved in locomotory behavior (PMID 22323474)
- [Food Coloring Agents results in increased abundance of [brilliant blue co-treated with Indigo Carmine co-treated with Fast Green FCF co-treated with Erythrosine co-treated with Allura Red AC Dye co-treated with Tartrazine co-treated with 6-hydroxy-5-((p- sulfophenyl)azo)-2-naphthalenesulfonic acid disodium salt co-treated with orange B]] which results in increased locomotory behavior (PMID 7464455)
- [Allura Red AC Dye co-treated with Tartrazine co-treated with 6-hydroxy-5-((p- sulfophenyl)azo)-2-naphthalenesulfonic acid disodium salt co-treated with brilliant blue] affects locomotory exploration behavior (PMID 24937660)
- Allura Red AC Dye results in decreased memory, in Prefrontal Cortex (PMID 30031538)
- Taurine inhibits the reaction [Allura Red AC Dye results in decreased memory], in Prefrontal Cortex (PMID 30031538)
- Allura Red AC Dye results in decreased mitochondrion organization, in Hepatocytes, Mitochondria (PMID 30280050)
- Allura Red AC Dye results in decreased mitochondrion organization, in Kidney Tubules, Mitochondria (PMID 30280050)
- [brilliant blue co-treated with Indigo Carmine co-treated with Fast Green FCF co-treated with Erythrosine co-treated with Allura Red AC Dye co-treated with Tartrazine co-treated with 6-hydroxy-5-((p- sulfophenyl)azo)-2-naphthalenesulfonic acid disodium salt] results in increased negative regulation of appetite, in Brain, Body Regions (PMID 6146662)
- [brilliant blue co-treated with Indigo Carmine co-treated with Fast Green FCF co-treated with Erythrosine co-treated with Allura Red AC Dye co-treated with Tartrazine co-treated with 6-hydroxy-5-((p- sulfophenyl)azo)-2-naphthalenesulfonic acid disodium salt] results in increased negative regulation of locomotion, in Brain, Body Regions (PMID 6146662)
- Allura Red AC Dye results in increased nitric oxide metabolic process, in Serum (PMID 30280050)
- [Allura Red AC Dye results in increased nitric oxide metabolic process] which results in increased abundance of Nitric Oxide, in Serum (PMID 30280050)
- Allura Red AC Dye affects urate metabolic process, in Serum (PMID 30280050)
- [Allura Red AC Dye affects urate metabolic process] which results in increased abundance of Uric Acid, in Serum (PMID 30280050)
- Allura Red AC Dye affects urea metabolic process, in Serum (PMID 30280050)
- [Allura Red AC Dye affects urea metabolic process] which results in increased abundance of Urea, in Serum (PMID 30280050)
- Allura Red AC Dye results in decreased visual learning, in Prefrontal Cortex (PMID 30031538)
- Taurine inhibits the reaction [Allura Red AC Dye results in decreased visual learning], in Prefrontal Cortex (PMID 30031538)
